Reaction: a phosphatidate + H(+) + 1D-myo-inositol 2-amino-2-deoxy-alpha-D-glucopyranoside = a 6-(alpha-D-glucosaminyl)-1-phosphatidyl-1D-myo-inositol + H2O
Mass and charge balanced.

The same reaction in each source database:
- MetaCyc: a 6-(alpha-D-glucosaminyl)-1-phosphatidyl-1D-myo-inositol + H2O => a phosphatidate + 1-(2-amino-2-deoxy-alpha-D-glucopyranosyl)-1D-myo-inositol + H+

Names: glycosylphosphatidylinositol phospholipase D
EC numbers: 3.1.4.50 (glycosylphosphatidylinositol phospholipase D)
Source identifiers: MetaCyc GLYCOPROTEIN-PHOSPHOLIPASE-D-RXN
MetaNetX MNXR115948
